Reaction: AH2 + palmitoyl-[acyl-carrier protein] + O2 = A + palmitoleoyl-[acyl-carrier protein] + H2O
Not balanced or not checked.

The same reaction in each source database:
- ModelSEED: O2 + hexadecanoyl-acp + AH2 = H2O + A + hexadecenoyl-[acyl-carrier protein]

Names: plastid acyl-ACP desaturase  [SP:A8IQB8_CHLRE]; R_R08161_c; plastid acyl-ACP desaturase [SP:A8IQB8_CHLRE]; stearoyl-[acyl-carrier-protein] 9-desaturase
EC numbers: 1.14.19.2 (stearoyl-[acyl-carrier-protein] 9-desaturase)
Source identifiers: ModelSEED rxn11698
MetaNetX MNXR151607
